Curated chemical-gene interactions, Comparative Toxicogenomics Database
Organism: Gallus gallus

The compound binds to protein:
- LYZ (PMID 24319998)

Compound: methyl red (MeSH C008492)
